Reaction: 5-guanidino-2-oxopentanoate (MNXM1037) + H2O (WATER) = urea (MNXM117) + 5-amino-2-oxopentanoate (MNXM1714)
Mass and charge balanced.

The same reaction in each source database:
- KEGG: 5-Amino-2-oxopentanoic acid + Urea <=> 5-Guanidino-2-oxopentanoate + H2O
- MetaCyc: 5-guanidino-2-oxopentanoate + H2O => 5-amino-2-oxopentanoate + urea
- ModelSEED: Urea + 2-Oxo-5-aminovalerate = H2O + 2-Oxo-5-guanidinopentanoate

Names: R03250; guanidinobutyrase
EC numbers: 3.5.3.7 (guanidinobutyrase)
Source identifiers: KEGG R03250, MetaCyc RXN-7565, ModelSEED rxn02327
MetaNetX MNXR108047
